# Episodic ataxias
KEGG disease H00749
Category: Nervous system disease

Episodic ataxias (EAs) are a group of rare autosomal-dominant diseases characterized by recurrent, discrete episodes of ataxia, giddiness, and vertigo. EA1 and EA2 are the most widely recognized of the autosomal-dominant EAs and are caused by dysfunction of neuronal voltage-gated ion channels. There are central and peripheral nervous system manifestations in both conditions. The current classification is based on genetics and actually includes seven distinct subtypes. But these variants other than EA1 and EA2 are rare, some only occurring in single families, and gene mutations have not been identified in all. It is quite likely, however, that the number of phenotypes and mutated genes will grow further.

## Genes
  (EA1) KCNA1 (potassium voltage-gated channel subfamily A member 1)
  (EA2) CACNA1A (calcium voltage-gated channel subunit alpha1 A)
  (EA5) CACNB4 (calcium voltage-gated channel auxiliary subunit beta 4)
  (EA6) SLC1A3 (solute carrier family 1 member 3)
  (EA9) SCN2A (sodium voltage-gated channel alpha subunit 2)

## Pathways
  Calcium signaling pathway (hsa04020)
  Glutamatergic synapse (hsa04724)
  GABAergic synapse (hsa04727)
  Neuroactive ligand signaling (hsa04082)
  IGSF CAM signaling (hsa04517)

## Networks
  Calcium signaling (nt06528)
  Neuroactive ligand signaling (nt06544)
  IgSF CAM signaling (nt06546)

## Classification
  Human diseases in ICD-11 classification > 08 Diseases of the nervous system > Movement disorders > 8A03  Ataxic disorders
  Pathway-based classification of diseases > Signal transduction > nt06528  Calcium signaling
  Pathway-based classification of diseases > Signal transduction > nt06544  Neuroactive ligand signaling
  Pathway-based classification of diseases > Cellular processes > nt06546  IgSF CAM signaling

## Cross-references
  ICD-11: 8A03.14
  MeSH: C563278 C535506 C567207
  OMIM: 160120 108500 613855 612656 618924

## References
  Finsterer J. Ataxias with autosomal, X-chromosomal or maternal inheritance. Can J Neurol Sci 36:409-28 (2009) doi:10.1017/S0317167100007733
  Tomlinson SE et al. Clinical neurophysiology of the episodic ataxias: insights into ion channel dysfunction in vivo. Clin Neurophysiol 120:1768-76 (2009) doi:10.1016/j.clinph.2009.07.003
  Scheffer H et al. Three novel KCNA1 mutations in episodic ataxia type I families. Hum Genet 102:464-6 (1998) PMID:9600245 [KCNA1]
  Subramony SH et al. Novel CACNA1A mutation causes febrile episodic ataxia with interictal cerebellar deficits. Ann Neurol 54:725-31 (2003) PMID:14681882 [CACNA1A]
  Escayg A et al. Coding and noncoding variation of the human calcium-channel beta4-subunit gene CACNB4 in patients with idiopathic generalized epilepsy and episodic ataxia. Am J Hum Genet 66:1531-9 (2000) PMID:10762541 [CACNB4]
  de Vries B et al. Episodic ataxia associated with EAAT1 mutation C186S affecting glutamate reuptake. Arch Neurol 66:97-101 (2009) PMID:19139306 [SLC1A3]
  Fazeli W et al. Dominant SCN2A Mutation Causes Familial Episodic Ataxia and Impairment of Speech Development. Neuropediatrics 49:379-384 (2018) PMID:30165711 [SCN2A]
